Cytochrome b (UniProt Q3S271, BMDBP01516)

Organism: Bos taurus
Type: enzyme
General function: Energy production and conversion
Specific function: Component of the ubiquinol-cytochrome c reductase complex (complex III or cytochrome b-c1 complex) that is part of the mitochondrial respiratory chain. The b-c1 complex mediates electron transfer from ubiquinol to cytochrome c. Contributes to the generation of a proton gradient across the mitochondrial membrane that is then used for ATP synthesis.

Associated metabolites
Heme